Osmoregulated periplasmic glucan (OPG) biosynthesis in Xylella fastidiosa (strain M23)

Class: Glycan metabolism

Member: Glucans biosynthesis protein D, gene opgD (XfasM23_2144), UniProt B2IAA4
  Location: Periplasm
  Function: Probably involved in the control of the structural glucose backbone of osmoregulated periplasmic glucans (OPGs).
  Evidence for the pathway: by sequence model
